Reaction: beta-D-glucosamine + N-acetyl-D-glucosamine + H(+) = beta-D-glucosaminyl-(1->4)-N-acetyl-D-glucosamine + H2O
Mass and charge balanced.
Compounds:
- beta-D-glucosamine (MNXM1105684; chebi:28393), C6H13NO5, charge 0, SMILES N[C@@H]1[C@@H](O)[C@H](O)[C@@H](CO)O[C@H]1O
- N-acetyl-D-glucosamine (MNXM1105935; chebi:506227), C8H15NO6, charge 0, SMILES CC(=O)N[C@H]1C(O)O[C@H](CO)[C@@H](O)[C@@H]1O
- H(+) (MNXM1; mnx:PROTON), H, charge 1, SMILES [H+]
- beta-D-glucosaminyl-(1->4)-N-acetyl-D-glucosamine (MNXM8337; chebi:145478), C14H27N2O10, charge 1, SMILES CC(=O)N[C@H]1C(O)O[C@H](CO)[C@@H](O[C@@H]2O[C@H](CO)[C@@H](O)[C@H](O)[C@H]2[NH3+])[C@@H]1O
- H2O (WATER; mnx:WATER), H2O, charge 0, SMILES [H]O[H]

The same reaction in each source database:
- MetaCyc: beta-D-glucosaminyl-(1->4)-N-acetyl-D-glucosamine + H2O => N-acetyl-D-glucosamine + D-glucosamine
- Rhea: beta-D-glucosaminyl-(1->4)-N-acetyl-D-glucosamine + H2O = D-glucosamine + N-acetyl-D-glucosamine
- ModelSEED: H2O + 2-acetamido-4-O-(2-amino-2-deoxy-beta-D-glucopyranosyl)-2-deoxy-D-glucose = N-Acetyl-D-glucosamine + GLUM

Names: 2-acetamido-4-O-(2-amino-2-deoxy-beta-D-glucopyranosyl)-2-deoxy-D-glucose exo-beta-D-glucosaminidase; RXN-12544.c
EC numbers: 3.2.1; 3.2.1.-
Source identifiers: MetaCyc RXN-12544, Rhea 62164, ModelSEED rxn22987
MetaNetX MNXR117622
